Organism: Yersinia pseudotuberculosis serotype O:1b (strain IP 31758)

Regulator: HTH-type transcriptional repressor PurR, gene purR (YpsIP31758_1755), UniProt A7FHK2
  Function: Is the main repressor of the genes involved in the de novo synthesis of purine nucleotides, regulating purB, purC, purEK, purF, purHD, purL, purMN and guaBA expression. PurR is allosterically activated to bind its cognate DNA by binding the purine corepressors, hypoxanthine or guanine, thereby effecting transcription repression.

Pathway: purine nucleotide biosynthesis (purine metabolism) in Yersinia pseudotuberculosis serotype O:1b (strain IP 31758).
